Regulon: NorR regulon
Species: Shewanella putrefaciens CN-32
Database: RegPrecise 3
Biological process: Nitrosative stress response
Effector: Nitric oxide
Regulator family: Fis
Regulator locus tag: Sputcn32_3073
Regulog: NorR - Shewanellaceae
Regulator type: Transcription factor
Regulation mode: activator (repressor)
Size: 2 genes in 2 operons
Method: comparative genomics reconstruction; positions are relative to the first gene's start codon

Regulated operons:
Operon norB
  Sites: GATTGTTTTAAAGACACAA at -190 (score 3.9); TAGTGTCATAAAAACAATA at -162 (score 4.9); AATTGTCATTATGACACTT at -144 (score 5.7); ACGTATCAAAAAGACACTC at -120 (score 4.1)
  norB (Sputcn32_3072): Nitric-oxide reductase (EC 1.7.99.7), quinol-dependent
Operon norR
  Site: CTGTGTCAATATCACAATT at -50 (score 4.6)
  norR (Sputcn32_3073): anaerobic nitric oxide reductase transcription regulator, Fis family
